2-methylene-19-nor-(20S)-1 alpha-hydroxy-bishomopregnacalciferol
Rattus norvegicus, Comparative Toxicogenomics Database, MeSH C521167

2-methylene-19-nor-(20S)-1 alpha-hydroxy-bishomopregnacalciferol binds to protein:
- Gc, Vdr (PMID 17444814)

2-methylene-19-nor-(20S)-1 alpha-hydroxy-bishomopregnacalciferol results in decreased expression of protein:
- Pth (PMID 17444814)
